Automatic matches of the figure's words to Homo sapiens gene names (unchecked): BMP2, BMP4, DKK1, DKK2, GSK3B, SMAD5, SMAD1, CTNNB1, HEY, LEF1, RUNX2

Caption: Major regulatory pathways involved in the regulation of Runx2, a chief transcriptional regulator of osteogenesis. Four pathways are elaborated. The Wnt pathway is central in activation of Runx2 via the stabilization of β-catenin. This process in cells other than osteoblasts is inhibited by Dickopf (DKK1/2). This inhibition is removed by BMP signaling via SMADs and Interleukin-11. BMP has other, direct actions on Runx2. TGF-β and Notch signaling is anti-calcific. TGF signal is transmitted into the cell by SMADs (other subsets than BMPs), while Notch relies on the cleavage of its intracellular domain upon activation. Arrows show activation and stump-ends show inhibition.
Paper: Osteoblast Differentiation at a Glance. Arkady Rutkovskiy, et al. Med Sci Monit Basic Res. 2016;22:95-106. PMC5040224, F2
Pathway figure: Major regulatory pathways involved in the regulation of Runx2, a chief transcriptional regulator of osteogenesis
